Relations of Homo sapiens CRAT in Recon X, through Pathway Commons
The pairs below are inferred automatically from reactions and complexes. Any citations are for those, not for the pair itself.

CRAT catalyses a step that follows the step catalysed by ACAA1 [PMID 1679347, 2351134, 3821403, 6766863, 7487879, 7649996 and 35 more]; ACAA2 [PMID 3759988, 7649996, 7775433, 7923814, 9469587, 9568246 and 12 more]; ACADM [PMID 2565344, 3035565, 3759988, 9819701, 11257506, 20195903 and 1 more]; ACADS [PMID 2565344, 3035565, 3759988, 11257506, 20195903, 20490924]; ACADVL [PMID 3759988, 20195903, 20490924]; ACAT1 [PMID 676035, 3759988, 5725512, 11257506, 12526798, 17371050]; ACAT2 [PMID 7654220, 7829107, 11108725, 12526798, 15464416, 15733928]; ACOT2 [PMID 3759988, 7654220, 7829107, 9153233, 10092594, 10578051 and 9 more]; ACOT4 [PMID 7654220, 7829107, 9153233, 10092594, 10578051, 10817395 and 9 more]; ACOT7 [PMID 3759988, 9153233, 10092594, 10578051, 10817395, 10944470 and 6 more]; ACOT8 [PMID 1121274, 3746130, 6378901, 7654220, 7829107, 9153233 and 13 more]; ACOX1 [PMID 3821403, 7829107, 7876265, 9827430, 10709653, 11124748 and 9 more]; ACOX3 [PMID 1679347, 7487879, 7654220, 7829107, 8188243, 11591435 and 3 more]; ACSL1 [PMID 3759988, 7654220, 7829107, 9784915, 10479480, 10675551 and 5 more]; ACSL3 [PMID 3759988, 7654220, 7829107, 9784915, 10479480, 10675551 and 5 more]; ACSL4 [PMID 3759988, 7654220, 7829107, 9784915, 10479480, 10675551 and 5 more]; ACSL5 [PMID 3759988, 7654220, 7829107, 9784915, 10479480, 10675551 and 5 more]; ACSS1 [PMID 3759988, 4326157, 11150295, 11257506, 12526798]; ADH1A [PMID 3759988, 11257506]; ADH1B [PMID 3759988, 11257506]; ADH1C [PMID 3759988, 11257506]; ADH4 [PMID 3759988, 11257506]; ADH5 [PMID 3759988, 11257506]; ADH6 [PMID 3759988, 11257506]; ADH7 [PMID 3759988, 11257506].
CRAT catalyses a step that follows the step catalysed by AGPAT4 [PMID 3759988, 6361812, 8132483, 11257506, 14598172]; ALAS1 [PMID 2263504, 3759988, 11257506]; ALAS2 [PMID 2263504, 3759988, 11257506]; ALDH6A1 [PMID 1527093, 3759988, 6418146, 10947204, 11257506, 12526798]; ALDOB [PMID 1735445, 1988962, 2355017, 6361812, 7654220, 7829107 and 2 more]; ALDOC [PMID 1735445, 1988962, 2355017, 6361812, 7654220, 7829107 and 2 more]; BAAT [PMID 7654220, 7829107, 9153233, 10092594, 10578051, 10817395 and 9 more]; BCKDHB [PMID 2699399, 3759988, 9665099, 11257506]; CFAP410 [PMID 1735445, 1988962, 2355017, 3759988, 6361812, 7892212 and 1 more]; CPT2 [PMID 1528846, 1988962, 3759988, 11257506, 11274214, 12526798]; CROT [PMID 2005, 7654220, 7829107, 11356164, 15060085, 15464416 and 1 more]; CS [PMID 3759988, 9933076, 11257506, 16006620]; DLD [PMID 3759988, 12372595, 16436377]; ECHS1 [PMID 3759988, 8188708, 11257506, 11580916, 20195903, 20490924]; EGFR [PMID 3759988, 6361812, 8132483, 11257506, 14598172]; EHHADH [PMID 1679347, 7487879, 7654220, 7829107, 8188243, 11591435 and 3 more]; ELOVL1 [PMID 3759988, 10970790, 11257506]; ELOVL2 [PMID 3759988, 6361812, 8132483, 11257506, 14598172]; ELOVL5 [PMID 3759988, 6361812, 8132483, 11257506, 14598172]; ELOVL6 [PMID 3759988, 6361812, 8132483, 11257506, 14598172]; ENPP1 [PMID 1121274, 1679347, 3194209, 3759988, 6378901, 8241273 and 1 more]; ENTPD1 [PMID 3759988, 7592562, 11257506, 11923312, 11994049, 13163064 and 1 more]; ENTPD3 [PMID 3759988, 7592562, 11257506, 11923312, 11994049, 13163064 and 1 more]; ENTPD8 [PMID 3759988, 7592562, 11257506, 11923312, 11994049, 13163064 and 1 more]; ESCO1 [PMID 3759988, 6361812, 8132483, 11257506, 14598172].
CRAT catalyses a step that follows the step catalysed by ESCO2 [PMID 3759988, 6361812, 8132483, 11257506, 14598172]; GCAT [PMID 2263504, 3759988, 10712613, 11257506]; GLYAT [PMID 657530, 3707752, 3759988, 10079066, 10903396, 11257506 and 1 more]; GNPAT [PMID 7654220, 7829107, 9459311, 15464416]; HADH [PMID 3759988, 11257506, 20195903, 20490924]; HADHB [PMID 3759988, 7649996, 7775433, 7923814, 9469587, 9568246 and 11 more]; HMGCL [PMID 3759988, 7829107, 8027038, 11111079, 11129331, 12526798]; HMGCR [PMID 2991281, 3759988, 11257506]; HMGCS2 [PMID 3759988, 7893153, 11257506]; HSD17B4 [PMID 1679347, 3821403, 7487879, 7654220, 7829107, 7876265 and 18 more]; HYAL3 [PMID 3759988, 6361812, 8132483, 11257506, 14598172]; IDH1 [PMID 1735445, 1988962, 2355017, 3759988, 6361812, 7654220 and 4 more]; IDH2 [PMID 1735445, 1988962, 2355017, 3759988, 6361812, 7654220 and 4 more]; ITPA [PMID 1735445, 1988962, 2355017, 6361812, 7654220, 7829107 and 2 more]; LPGAT1 [PMID 3759988, 6361812, 8132483, 11257506, 14598172]; MARK1 [PMID 1735445, 1988962, 2355017, 3759988, 6361812, 7892212 and 1 more]; MBOAT2 [PMID 3759988, 6361812, 8132483, 11257506, 14598172]; MBOAT7 [PMID 3759988, 6361812, 8132483, 11257506, 14598172]; MCAT [PMID 3759988, 11257506, 12882974]; MCCC1 [PMID 3759988, 7059658, 11257506]; MCCC2 [PMID 3759988, 7059658, 11257506]; MLYCD [PMID 2351134, 3759988, 7654220, 7829107, 10455107, 11257506 and 4 more]; NAGS [PMID 3759988, 7126172, 8898873, 11257506, 12459178, 12594532]; NME1 [PMID 1735445, 1988962, 2355017, 3759988, 6361812, 7892212 and 1 more]; NME1-NME2 [PMID 1735445, 1988962, 2355017, 3759988, 6361812, 7892212 and 1 more].
CRAT catalyses a step that follows the step catalysed by NME2 [PMID 1735445, 1988962, 2355017, 3759988, 6361812, 7892212 and 1 more]; NME3 [PMID 1735445, 1988962, 2355017, 3759988, 6361812, 7892212 and 1 more]; NME4 [PMID 1735445, 1988962, 2355017, 3759988, 6361812, 7892212 and 1 more]; NME5 [PMID 1735445, 1988962, 2355017, 3759988, 6361812, 7892212 and 1 more]; NME6 [PMID 1735445, 1988962, 2355017, 3759988, 6361812, 7892212 and 1 more]; NME7 [PMID 1735445, 1988962, 2355017, 3759988, 6361812, 7892212 and 1 more]; OXSM [PMID 3759988, 6361812, 8132483, 11257506, 14598172]; PANK1 [PMID 1121274, 1679347, 3194209, 3759988, 6378901, 8241273 and 1 more]; PANK2 [PMID 1121274, 1679347, 3194209, 3759988, 6378901, 8241273 and 1 more]; PANK3 [PMID 1121274, 1679347, 3194209, 3759988, 6378901, 8241273 and 1 more]; PANK4 [PMID 1121274, 1679347, 3194209, 3759988, 6378901, 8241273 and 1 more]; PDHA1 [PMID 3759988, 12372595, 16436377]; PDHA2 [PMID 3759988, 12372595, 16436377]; PDHB [PMID 3759988, 12372595, 16436377]; PDHX [PMID 3759988, 12372595, 16436377]; PFKL [PMID 1735445, 1988962, 2355017, 3759988, 6361812, 7892212 and 1 more]; PFKM [PMID 1735445, 1988962, 2355017, 3759988, 6361812, 7892212 and 1 more]; PFKP [PMID 1735445, 1988962, 2355017, 3759988, 6361812, 7892212 and 1 more]; PKLR [PMID 1735445, 1988962, 2355017, 3759988, 6361812, 7892212 and 1 more]; PKM [PMID 1735445, 1988962, 2355017, 3759988, 6361812, 7892212 and 1 more]; PNPLA3 [PMID 3759988, 6361812, 8132483, 11257506, 14598172]; PPCDC [PMID 438652, 3759988, 6173037, 10749848, 10884298, 11257506 and 1 more]; SCD [PMID 3759988, 8076640, 9620315, 11257506]; SCD5 [PMID 3759988, 8076640, 9620315, 11257506]; SCP2 [PMID 1703300, 2351134, 3759988, 7654220, 7829107, 8656081 and 9 more].
CRAT catalyses a step that follows the step catalysed by SDS [PMID 34392, 3759988, 6151837, 7696329, 11257506, 11322891 and 2 more]; SLC25A16 [PMID 3759988, 11257506, 14598172]; SLC25A20 [PMID 977593, 3759988, 7829107, 14598172, 15464416]; SLC27A2 [PMID 3759988, 7654220, 7829107, 9784915, 10479480, 10675551 and 5 more]; SLC27A5 [PMID 3759988, 6639941, 11257506]; SLC33A1 [PMID 3759988, 6361812, 8132483, 11257506, 14598172]; SOAT1 [PMID 3759988, 8407899, 11257506, 15850387]; SPR [PMID 1735445, 1988962, 2355017, 3759988, 6361812, 7892212 and 1 more]; SUCLA2 [PMID 3759988, 9765291, 11257506, 13783048]; SUCLG1 [PMID 3759988, 9765291, 11257506, 13783048]; SUCLG2 [PMID 3759988, 9765291, 11257506, 13783048]; TAFAZZIN [PMID 3759988, 6361812, 8132483, 11257506, 14598172]; TUBA8 [PMID 3759988, 3821403, 7829107, 7876265, 8188708, 9827430 and 14 more].
CRAT catalyses a step that precedes the step catalysed by ACAA1 [PMID 1679347, 2351134, 3597357, 3759988, 3821403, 4062874 and 41 more]; ACAA2 [PMID 3597357, 3759988, 4062874, 7649996, 7775433, 7923814 and 16 more]; ACACB [PMID 3759988, 10677481]; ACAD10 [PMID 2565344, 3035565, 3759988, 7698750, 8276399, 11257506 and 3 more]; ACAD11 [PMID 2565344, 3035565, 3759988, 7698750, 8276399, 11257506 and 3 more]; ACAD8 [PMID 2565344, 3035565, 3759988, 7698750, 8276399, 11257506 and 3 more]; ACAD9 [PMID 2565344, 3035565, 3759988, 7698750, 8276399, 11257506 and 3 more]; ACADM [PMID 2565344, 3035565, 3759988, 7698750, 8276399, 9819701 and 6 more]; ACADS [PMID 2565344, 3035565, 3759988, 7698750, 8276399, 11257506 and 5 more]; ACADSB [PMID 2565344, 3035565, 3759988, 7698750, 8276399, 11257506 and 3 more]; ACADVL [PMID 3759988, 11257506, 20195903, 20490924]; ACAT1 [PMID 676035, 3759988, 5725512, 8584017, 11257506, 12526798 and 1 more]; ACAT2 [PMID 3759988, 7829107, 8584017, 11108725, 11257506, 12526798 and 1 more]; ACOT2 [PMID 3759988, 9153233, 10092594, 10578051, 10817395, 10944470 and 6 more]; ACOT4 [PMID 7654220, 7829107, 9153233, 10092594, 10578051, 10817395 and 7 more]; ACOT7 [PMID 3759988, 9153233, 10092594, 10578051, 10817395, 10944470 and 6 more]; ACOT8 [PMID 1121274, 3746130, 6378901, 7654220, 7829107, 9153233 and 11 more]; ACOX1 [PMID 3821403, 7654220, 7829107, 7876265, 9827430, 10709653 and 11 more]; ACOX3 [PMID 1679347, 7487879, 7654220, 7829107, 8188243, 11591435 and 3 more]; ACSL1 [PMID 3759988, 7654220, 7829107, 9784915, 10479480, 10548543 and 7 more]; ACSL3 [PMID 3759988, 7654220, 7829107, 9784915, 10479480, 10675551 and 6 more]; ACSL4 [PMID 3759988, 7654220, 7829107, 9784915, 10479480, 10675551 and 5 more]; ACSL5 [PMID 3759988, 7654220, 7829107, 9784915, 10479480, 10675551 and 6 more]; ACSM1 [PMID 3297476, 3759988, 10434065, 11257506, 11470804, 12526798]; ACSS1 [PMID 3759988, 4326157, 11150295, 11257506, 12526798].
CRAT catalyses a step that precedes the step catalysed by ADH1A [PMID 3759988, 11257506]; ADH1B [PMID 3759988, 11257506]; ADH1C [PMID 3759988, 11257506]; ADH4 [PMID 3759988, 11257506]; ADH5 [PMID 3759988, 11257506]; ADH6 [PMID 3759988, 11257506]; ADH7 [PMID 3759988, 11257506]; ALDH6A1 [PMID 1527093, 3759988, 6418146, 10947204, 11257506, 12526798]; ALDOB [PMID 1735445, 1988962, 2355017, 6361812, 7654220, 7829107 and 2 more]; ALDOC [PMID 1735445, 1988962, 2355017, 6361812, 7654220, 7829107 and 2 more]; BAAT [PMID 7654220, 7829107, 9153233, 10092594, 10578051, 10817395 and 9 more]; BCKDHA [PMID 1429740, 2365818, 2914958, 3718468, 3759988, 9621512 and 2 more]; BCKDHB [PMID 1429740, 2365818, 2699399, 2914958, 3718468, 3759988 and 4 more]; CFAP410 [PMID 1735445, 1988962, 2355017, 3759988, 6361812, 7892212 and 1 more]; CPT2 [PMID 1528846, 1988962, 3759988, 11257506, 11274214, 12526798]; CROT [PMID 2005, 7654220, 7829107, 11356164, 15060085, 15464416 and 1 more]; CS [PMID 3759988, 9933076, 16006620]; DBT [PMID 1429740, 2365818, 2914958, 3718468, 3759988, 9621512 and 2 more]; DLD [PMID 1429740, 1542694, 2365818, 2914958, 3718468, 3759988 and 5 more]; DLST [PMID 1542694, 3759988, 11257506]; ECHS1 [PMID 3759988, 11257506, 20195903, 20490924]; EHHADH [PMID 1679347, 7487879, 7654220, 7829107, 8188243, 11591435 and 3 more]; ENPP1 [PMID 1121274, 1679347, 3194209, 3759988, 6378901, 8241273 and 1 more]; ENTPD1 [PMID 3759988, 7592562, 11257506]; ENTPD3 [PMID 3759988, 7592562, 11257506].
CRAT catalyses a step that precedes the step catalysed by ENTPD8 [PMID 3759988, 7592562, 11257506]; GCAT [PMID 3759988, 10712613, 11257506]; GLYAT [PMID 657530, 3707752, 3759988, 10079066, 10903396, 11257506 and 1 more]; GMPS [PMID 3759988, 4073493, 11257506]; HADH [PMID 3759988, 11257506, 20195903, 20490924]; HADHB [PMID 3597357, 3759988, 4062874, 7639525, 7649996, 7775433 and 16 more]; HMGCS2 [PMID 3759988, 7893153]; HSD17B4 [PMID 1679347, 3821403, 7487879, 7654220, 7829107, 7876265 and 18 more]; IDH1 [PMID 1735445, 1988962, 2355017, 3759988, 6361812, 7654220 and 4 more]; IDH2 [PMID 1735445, 1988962, 2355017, 3759988, 6361812, 7654220 and 4 more]; ITPA [PMID 1735445, 1988962, 2355017, 6361812, 7654220, 7829107 and 2 more]; MARK1 [PMID 1735445, 1988962, 2355017, 3759988, 6361812, 7892212 and 1 more]; MCAT [PMID 3759988, 11257506, 12882974]; MCCC1 [PMID 3759988, 7059658, 11257506]; MCCC2 [PMID 3759988, 7059658, 11257506]; MYO5B [PMID 3597357, 3759988, 4062874, 8584017, 10502673, 11257506]; NAGS [PMID 3759988, 7126172, 8898873, 11257506, 12459178, 12594532]; NME1 [PMID 1735445, 1988962, 2355017, 3759988, 6361812, 7892212 and 1 more]; NME1-NME2 [PMID 1735445, 1988962, 2355017, 3759988, 6361812, 7892212 and 1 more]; NME2 [PMID 1735445, 1988962, 2355017, 3759988, 6361812, 7892212 and 1 more]; NME3 [PMID 1735445, 1988962, 2355017, 3759988, 6361812, 7892212 and 1 more]; NME4 [PMID 1735445, 1988962, 2355017, 3759988, 6361812, 7892212 and 1 more]; NME5 [PMID 1735445, 1988962, 2355017, 3759988, 6361812, 7892212 and 1 more]; NME6 [PMID 1735445, 1988962, 2355017, 3759988, 6361812, 7892212 and 1 more]; NME7 [PMID 1735445, 1988962, 2355017, 3759988, 6361812, 7892212 and 1 more].
CRAT catalyses a step that precedes the step catalysed by OGDH [PMID 1542694, 3759988, 11257506]; PANK1 [PMID 1121274, 1679347, 3194209, 3759988, 6378901, 8241273 and 1 more]; PANK2 [PMID 1121274, 1679347, 3194209, 3759988, 6378901, 8241273 and 1 more]; PANK3 [PMID 1121274, 1679347, 3194209, 3759988, 6378901, 8241273 and 1 more]; PANK4 [PMID 1121274, 1679347, 3194209, 3759988, 6378901, 8241273 and 1 more]; PCCA [PMID 3460076, 3759988, 8188292, 11257506]; PCCB [PMID 3460076, 3759988, 8188292, 11257506]; PDHA1 [PMID 3759988, 11257506, 12372595, 16436377]; PDHA2 [PMID 3759988, 11257506, 12372595, 16436377]; PDHB [PMID 3759988, 11257506, 12372595, 16436377]; PDHX [PMID 1542694, 3759988, 11257506, 12372595, 16436377]; PFKL [PMID 1735445, 1988962, 2355017, 3759988, 6361812, 7892212 and 1 more]; PFKM [PMID 1735445, 1988962, 2355017, 3759988, 6361812, 7892212 and 1 more]; PFKP [PMID 1735445, 1988962, 2355017, 3759988, 6361812, 7892212 and 1 more]; PKLR [PMID 1735445, 1988962, 2355017, 3759988, 6361812, 7892212 and 1 more]; PKM [PMID 1735445, 1988962, 2355017, 3759988, 6361812, 7892212 and 1 more]; PPCDC [PMID 438652, 3759988, 6173037, 10749848, 10884298, 11257506 and 1 more]; SCD [PMID 3759988, 8076640, 9620315, 11257506]; SCD5 [PMID 3759988, 8076640, 9620315, 11257506]; SCP2 [PMID 1703300, 2351134, 3759988, 7654220, 7829107, 8656081 and 9 more]; SDS [PMID 34392, 3759988, 6151837, 7696329, 11322891, 12545200 and 1 more]; SLC25A16 [PMID 3759988, 11257506, 14598172]; SLC25A20 [PMID 3759988, 7829107, 11257506, 14598172, 15464416]; SLC27A2 [PMID 2351134, 3759988, 7654220, 7829107, 9784915, 10198260 and 11 more]; SLC27A5 [PMID 3759988, 6639941, 11257506, 12526798].
CRAT catalyses a step that precedes the step catalysed by SLC33A1 [PMID 3759988, 11257506]; SPR [PMID 1735445, 1988962, 2355017, 3759988, 6361812, 7892212 and 1 more]; SUCLA2 [PMID 3759988, 9765291, 11257506, 13783048]; SUCLG1 [PMID 3759988, 9765291, 11257506, 13783048]; SUCLG2 [PMID 3759988, 9765291, 11257506, 13783048]; TUBA8 [PMID 3821403, 7654220, 7829107, 7876265, 9827430, 10709653 and 12 more].
CRAT controls consumption of (R)-carnitine [PMID 3759988, 7654220, 7829107, 11257506, 12526798, 15464416]; O-acetyl-L-carnitine [PMID 3759988, 7829107, 11257506]; acetyl-CoA(4-) [PMID 2351134, 3759988, 7829107, 11257506, 12526798, 12562770]; coenzyme A(4-) [PMID 3759988, 7654220, 7829107, 11257506, 15464416]; propionyl-CoA(4-) [PMID 3759988, 7654220, 7829107, 11257506].
CRAT controls production of (R)-carnitine [PMID 3759988, 7654220, 7829107, 11257506, 15464416]; O-acetyl-L-carnitine [PMID 3759988, 7829107, 11257506]; acetyl-CoA(4-) [PMID 3759988, 7829107, 11257506]; coenzyme A(4-) [PMID 2351134, 3759988, 7654220, 7829107, 11257506, 12526798 and 2 more]; propionyl-CoA(4-) [PMID 3759988, 7654220, 7829107, 11257506].